cirsimarin
Mus musculus, Comparative Toxicogenomics Database, MeSH C107783

Interactions in context:
- cirsimarin inhibits the reaction [Lipopolysaccharides results in increased secretion of IFNB1 mRNA] (PMID 30053449)
- cirsimarin inhibits the reaction [Lipopolysaccharides results in increased secretion of IL6 mRNA] (PMID 30053449)
- cirsimarin inhibits the reaction [Lipopolysaccharides results in increased secretion of IL6 protein] (PMID 30053449)
- cirsimarin inhibits the reaction [Lipopolysaccharides results in increased phosphorylation of IRF3 protein] (PMID 30053449)
- cirsimarin inhibits the reaction [Lipopolysaccharides results in increased phosphorylation of JAK1 protein] (PMID 30053449)
- cirsimarin inhibits the reaction [Lipopolysaccharides results in increased phosphorylation of JAK2 protein] (PMID 30053449)
- cirsimarin inhibits the reaction [Lipopolysaccharides results in increased expression of NOS2 mRNA] (PMID 30053449)
- cirsimarin inhibits the reaction [Lipopolysaccharides results in increased expression of NOS2 protein] (PMID 30053449)
- cirsimarin inhibits the reaction [Lipopolysaccharides results in increased expression of PTGS2 mRNA] (PMID 30053449)
- cirsimarin inhibits the reaction [Lipopolysaccharides results in increased expression of PTGS2 protein] (PMID 30053449)
- cirsimarin inhibits the reaction [Lipopolysaccharides results in increased phosphorylation of STAT1 protein] (PMID 30053449)
- cirsimarin inhibits the reaction [Lipopolysaccharides results in increased phosphorylation of STAT3 protein] (PMID 30053449)
- cirsimarin inhibits the reaction [Lipopolysaccharides results in increased secretion of TNF mRNA] (PMID 30053449)
- cirsimarin inhibits the reaction [Lipopolysaccharides results in increased secretion of TNF protein] (PMID 30053449)

Effects on cell and tissue processes:
- cirsimarin inhibits the reaction [Lipopolysaccharides results in increased nitric oxide biosynthetic process], in RAW 264.7 Cells (PMID 30053449)
- cirsimarin inhibits the reaction [Lipopolysaccharides results in increased nitric oxide biosynthetic process], in Bone Marrow, Macrophages, Cells, Cultured (PMID 30053449)
- cirsimarin inhibits the reaction [Lipopolysaccharides results in increased prostaglandin biosynthetic process], in RAW 264.7 Cells (PMID 30053449)
- cirsimarin inhibits the reaction [Lipopolysaccharides results in increased prostaglandin biosynthetic process], in Bone Marrow, Macrophages, Cells, Cultured (PMID 30053449)
